MNXR96968: Cytochrome c oxidase, synechocystis (2 protons)

Reaction: 8 PMF [side 1] + 4 Ferricytochrome c6 [side 1] + 2 H2O [side 1] = 8 PMF [side 2] + 4 Ferrocytochrome c6 [side 1] + O2 [side 1]
Not balanced or not checked. Transport between compartments.
Compounds:
- PMF (MNXM01; mnx:PMF), H, charge 1, SMILES [H+]
- Ferricytochrome c6 (MNXM146389; biggM:ficytc6)
- H2O (WATER; mnx:WATER), H2O, charge 0, SMILES [H]O[H]
- Ferrocytochrome c6 (MNXM146395; biggM:focytc6)
- O2 (MNXM735438; chebi:15379), O2, charge 0, SMILES O=O

The same reaction in each source database:
- BiGG CYO1b_syn (Cytochrome c oxidase, synechocystis (2 protons)): 2 H+ [u] + 2 Ferricytochrome c6 [u] + H2O H2O [u] = 4 H+ [cytosol] + 2 Ferrocytochrome c6 [u] + 0.5 O2 O2 [u]
- BiGG CYO1b_syn_1 (Cytochrome c oxidase, synechocystis (2 protons)): 2 H+ [lysosome] + H2O H2O [lysosome] + 2 Ferricytochrome c6 [lysosome] = 4 H+ [cytosol] + 0.5 O2 O2 [lysosome] + 2 Ferrocytochrome c6 [lysosome]
- BiGG CYO1bpp_syn (Cytochrome c oxidase, synechocystis (2 protons)): 2 H+ [periplasm] + H2O H2O [periplasm] + 2 Ferricytochrome c6 [periplasm] = 4 H+ [cytosol] + 0.5 O2 O2 [periplasm] + 2 Ferrocytochrome c6 [periplasm]
